p-Tolualdehyde (cpd04138) in ModelSEED biochemistry

formula C8H8O, charge 0, mass 120.0; SMILES Cc1ccc(C=O)cc1; InChIKey FXLOVSHXALFLKQ-UHFFFAOYSA-N

Synonyms: 4-Methylbenzaldehyde; 4-Toluylaldehyde; 4-methylbenzaldehyde; 4-tolualdehyde; p-4-methylbenzaldehyde; p-toluylaldehyde; p-Formyltoluene; p-Methylbenzaldehyde

KEGG C06758; MetaCyc CPD-8773; BiGG 4mbzald

Formed in:
- NAD + 4-Tolylcarbinol <=> NADH + H+ + p-Tolualdehyde (rxn03594, EC 1.1.1.90)
Consumed in:
- H2O + NADP + p-Tolualdehyde => NADPH + 2 H+ + Toluate (rxn03601, EC 1.2.1.28, 1.2.1.7)
- H2O + NAD + p-Tolualdehyde => NADH + 2 H+ + Toluate (rxn12782, EC 1.2.1.28, 1.2.1.7)